Organism: Homo sapiens

Receptors in cell-cell communication lists:
PPARA (Peroxisome proliferator-activated receptor alpha): listed by CellPhoneDB v5; Signaling by Dehydroepiandrosterone; ligand-receptor
PPARD (Peroxisome proliferator-activated receptor delta): listed by CellPhoneDB v5; Signaling by Dehydroepiandrosterone; ligand-receptor
PPARG (Peroxisome proliferator-activated receptor gamma): listed by CellPhoneDB v5; Signaling by Dehydroepiandrosterone; ligand-receptor

Ligand: DHEAsulfate (made or released through SULT2A1)